Caption: Line map of the potential mechanisms that FL3 inhibits UCB cell cycle progression and cells proliferation. FL3 blocks the interaction of Akt and PHB, which in turn inhibits the process of PHB phosphorylation by Akt and decreases the PHB localization within mitochondria, leading to inhibition of UCB cell proliferation. Meanwhile, FL3 treatment attenuates the control of PHB to GADD45α, which consequently activates the GADD45α-dependent cell cycle arrest in the G2/M. Taken together, FL3 inhibits the UCB cell proliferation
Paper: Flavagline analog FL3 induces cell cycle arrest in urothelial carcinoma cell of the bladder by inhibiting the Akt/PHB interaction to activate the GADD45α pathway. Gangjun Yuan, et al. J Exp Clin Cancer Res. 2018;37:21. PMC5804081, F6
Pathway figure: Line map of the potential mechanisms that FL3 inhibits UCB cell cycle progression and cells proliferation
